Pathway: Aromatic compound metabolism
Organism: Cupriavidus pinatubonensis (strain JMP 134 / LMG 1197) (Cupriavidus necator (strain JMP 134))

Class: Aromatic compound metabolism

Member: 2,4,6-trichlorophenol monooxygenase, gene tcpA (Reut_A1585), UniProt Q471I2, EC 1.14.14.173
  2,4,6-trichlorophenol + FADH2 + O2 => 2-chloro-6-hydroxy-1,4-benzoquinone + FAD + 2 chloride + 3 H(+) [RHEA:73231] PMID:14662756, PMID:22949829
  2,4,6-trichlorophenol + FADH2 + O2 => 2,6-dichlorobenzoquinone + FAD + chloride + H2O + H(+) [RHEA:63412] PMID:14662756
  2,6-dichlorobenzoquinone + H2O => 2-chloro-6-hydroxy-1,4-benzoquinone + chloride + 2 H(+) [RHEA:73235] PMID:14662756
  Evidence for the pathway: curator inference
Member: 6-chlorohydroxyquinol 1,2-dioxygenase, gene tcpC (Reut_A1587), UniProt Q471I0, EC 1.13.11.-
  Cofactors: Fe(3+)
  Function: Involved in the degradation of 2,4,6-trichlorophenol (2,4,6-TCP) (PubMed:12057943, PubMed:14660355, PubMed:17322325). May catalyze the oxidation of 6-chlorohydroxyquinol (6-CHQ) to 2-chloromaleylacetate (2-CMA) (PubMed:12057943).
  Evidence for the pathway: curator inference
